H6PD (hexose-6-phosphate dehydrogenase (glucose 1-dehydrogenase))
Signalling relations curated in SPIKE. Organism: Homo sapiens.

- Upstream: MYC inhibits (-) H6PD by transcription regulation. MYC putative target genes [Zeller 2006, PMID 17093053]